CPS1 variants cause CPS1 deficiency

Organism: Homo sapiens
Source: Reactome R-HSA-9955542

Parent pathway: Diseases of the urea cycle

Carbamoyl phosphate synthetase 1 (CPS1) deficiency (OMIM 237300) is a rare autosomal recessive disorder that impairs the urea cycle, leading to hyperammonemia and potential neurological damage if untreated (reviewed in Martinez et al, 2010; Nitzahn and Lipshutz, 2020). Clinically, CPS1 deficiency presents with a spectrum of severity, ranging from neonatal-onset hyperammonemia to later-onset episodes triggered by metabolic stress. Early diagnosis and management are crucial to prevent irreversible neurological damage (reviewed in Martinez et al, 2010; Nitzahn and Lipshutz, 2020; Zhang et al, 2023).
The CPS1 enzyme, located in the mitochondrial matrix, catalyzes the first and rate-limiting step of the urea cycle: the synthesis of carbamoyl phosphate from ammonia, bicarbonate, and ATP. This reaction is essential for the detoxification of ammonia in the liver (Pierson and Brien, 1980; Rubio and Grisolia, 1981; Pekkala et al, 2009; Diez-Fernandez et al, 2013; reviewed in Martinez et al, 2010; Nitzahn and Lipshutz, 2020).
Synthesis of carbamoyl phosphate by human CPS1 occurs in three linked biochemical steps. In the first step, ATP-dependent phosphorylation of bicarbonate yields the unstable intermediate carboxyphosphate. In the second step, carboxyphosphate reacts with ammonia to produce the next unstable intermediate, carbamate. In the final step, ATP-dependent phosphorylation of carbamate yields carbamoyl phosphate (reviewed in Martinez et al, 2010). Enzyme activity depends on the binding of the allosteric activator N-acetyl L-glutamate (NAG) to its binding domain in the C-terminal (Grisolia and Cohen 1953; Rubio et al, 1983. The ancestral CPS enzyme had an additional glutaminase activity that hydrolyzed glutamine to produce ammonia for use in the second step. The activity of this domain is conserved in the E.coli enzyme but has been lost in mammalian and other higher order enzymes (reviewed in Nitzahn and Lipshutz, 2020; Zhang et al, 2023).
Various functional domains contribute to the enzymatic activity and stability of the protein. The N-terminal region consists of a N-terminal extension of unknown function and the inactive glutaminase domain; these regions may contribute to overall structure and stabilization of the active conformation (Ahuja and Powers-Lee, 2008). The bicarbonate and carbamate phosphorylation domains are separated by an "integrating domain" (ID) that contributes to the structural integration of CPS1, influencing enzyme folding and stability and providing a tunnel for the carbamate to transfer between the two catalytic sites. Mutations in this domain can lead to misfolding and reduced enzyme activity (Diez-Fernandez et al, 2014). The C-terminal NAG binding domain binds the essential activator of CPS1; in consequence, any CPS1 nonsense mutation that precedes this domain is effectively non-functional.
Over 270 mutations have been identified in the CPS1 gene, with a predominance of missense mutations affecting various domains. Notably, mutations in the bicarbonate phosphorylation domain, the integrating domain and the NAG-binding domain are more likely to result in severe clinical manifestations due to their direct impact on enzyme function (de Cima et al, 2015; Yan et al, 2019; reviewed in Martinez et al, 2010)
References, PMID: 20800523, 6249820, 7028477, 23649895, 6223815, 24813853, 31507628, 26592762, 33317798, 19754428, 36356370, 13117851, 18679823

Steps:

(1) CPS1 variants don't synthesize carbamoyl phosphate
Carbamoyl phosphate synthetase (CPS) 1 deficiency (OMIM 237300) is an autosomal recessive disorder that arises due to mutations in the CPS1 gene whose protein product catalyzes the first and rate limiting step of the urea cycle, the conversion of bicarbonate and ammmonia to carbonyl phosphate (Freeman et al, 1970; reviewed in Martinez et al, 2010; Nitzahn and Litpshutz 2000; Zhang et al, 2023). CPS1 deficiency may present neonatally or with delayed onset, and is characterized by hyperammonemia and neurological disorders.
Because CPS1 is autosomal recessive, and most variants are identified in patients as compound heterozygotes. This can present a challenge to the unambiguous characterization of the pathological implication of a given allele, especially as in vitro studies are more representative of the homozygous state.
Keeping this caveat in mind, missense, nonsense and other mutations that abrogate or impair catalytic activity or compromise the stability of the protein have been identified across all domains of the CPS1 gene.
The following variants are annotated as causing CPS1 deficiency, either as candidates or members depending on the levels of experimental evidence available. These variants are classified by ClinVar as either pathogenic or likely pathogenic:
In the Glnase-like domain,
Candidate:
CPS1 H337R (Aoshima et al, 2001; Pekkala et al, 2010)
Members:
CPS1 N355D (Diez-Fernandez et al, 2013)
CPS1 L390R (Eeds et al 2006; Diez-Fernandez et al, 2013)
CPS1 V389C (Eeds et al 2006; Diez-Fernandez et al, 2013)
In the bicarbonate phosphorylation domain:
Candidates:
CPS1 R803G (Ali et al, 2016; Haberle et al, 2011)
CPS1 R803C (Haberle et al, 2011)
Members:
CPS1 A438P (Kurokawa et al, 2007; Diez-Fernandez et al, 2013)
CPS1 T471N (Pekkala et al, 2010)
CPS1 T544M (Haberle et al, 2011; Diez-Fernandez et al, 2013; Finck et al, 1998)
CPS1 Q678P (Pekkala et al, 2010)
CPS1 P774L (Pekkala et al, 2010)
In the integrating domain,
Candidates:
CPS1 L843S (Haberle et al, 2003; 2004; Diez-Fernandez et al, 2014)
CPS1 R850C (Diez-Fernandez et al, 2014; Kurokawa et al, 2007)
CPS1 R850H (Wakutani et al, 2004; Haberle et al, 2011; Diez-Fernandez et al, 2014; Ali et al, 2016)
CPS1 S913L (Haberle et al, 2011; Diez-Fernandez et al, 2014)
CPS1 R932T (Haberle et al, 2011; Diez-Fernandez et al, 2014)
CPS1 I937N (Diez-Fernandez et al, 2014)
CPS1 A949T (Haberle et al, 2011; Diez-Fernandez et al, 2014)
CPS1 Y962C (Haberle et al, 2011; Diez-Fernandez et al, 2014)
CPS1 G964D (Funghini et al, 2013; Diez-Fernandez et al, 2014).
Members:
CPS1 T871P (Diez-Fernandez et al, 2014)
CPS1 G911E (Haberle et al, 2011; Diez-Fernandez et al, 2014)
CPS1 G911V (Eeds et al, 2006; Diez-Fernandez et al, 2014)
CPS1 D914G (Haberle et al, 2011; Diez-Fernandez et al, 2014
CPS1 D914H (Haberle et al, 2011; Diez-Fernandez et al, 2014)
CPS1 S918P (Wakutani et al, 2004; Diez-Fernandez et al, 2014)
CPS1 L958P (Eeds et al, 2006; Diez-Fernandez et al, 2014)
CPS1 Y959C (Haberle et al, 2011; Diez-Fernandez et al, 2014)
In the carbamate phosphorylation domain:
Candidates:
CPS1 H1195P (Kurokawa et al, 2007)
CPS1 D1205N (Eeds et al, 2006)
Members:
CPS1 S1203P (Eeds et al, 2006)
CPS1 I1054R (Rapp et al, 2001)
CPS1 R1089L (Eeds et al, 2006)
In the NAG-binding domain:
Candidates:
CPS1 P1411L (Eeds et al, 2006; Pekkala et al, 2010)
CPS1 Y1491H (Pekkala et al,2010)
Members:
CPS1 A1378T (Eeds et al, 2006; Diez-Fernandez et al, 2013);br>CPS1 L1381S (Diez-Fernandez et al, 2013)
CPS1 T1433A (Eeds et al, 2006; Diez-Fernandez et al, 2013)
CPS1 T1453Q (Pekkala et al, 2010)
CPS1 T1453W (Pekkala et al, 2010; Haberle et al, 2011)
The following nonsense mutations are annotated as candidates due to lack of adequate protein to perform in vitro analysis:
CPS1 Q44* (Kurokawa et al, 2007)
CPS1 Y140* (Eeds et al, 2006)
CPS1 R238* (Haberle et al, 2003)
CPS1 Q375* (Aoshima et al, 2001)
CPS1 R721* (Haberle et al, 2003)
CPS1 R787* (Kurokawa et al, 2007)
CPS1 Y1031* (Kurokawa et al, 2007)
CPS1 R1262* (Kurokawa et al, 2007; Wakutani et al, 2004; Eeds et al, 2006).
Failed reaction: it does not take place, and no products form. Normal inputs: HCO3- + NH4+ + 2 ATP
Location: mitochondrial matrix
Defective catalyst: CPS1 variants, lacking its normal carbamoyl-phosphate synthase (ammonia) activity (EC 6.3.4.16)
Where:
  HCO3- = hydrogencarbonate
  CPS1 variants = any of nonsense variants of CPS1, Glnase-like domain variants of CPS1, bicarbonate phosphorylation domain variants of CPS1, integrating domain variants of CPS1, carbamate phosphorylation domain variants of CPS1, NAG-binding domain variants of CPS1
  nonsense variants of CPS1 = any of CPS1 Q335*, CPS1 Q44*, CPS1 Y140*, CPS1 R238*, CPS1 Q375*, CPS1 Q478*, CPS1 E714*, CPS1 R721*, CPS1 R787*, CPS1 Y1031*, CPS1 R1262*
  Glnase-like domain variants of CPS1 = any of CPS1 N355D, CPS1 V389C, CPS1 L390R, CPS1 H337R
  bicarbonate phosphorylation domain variants of CPS1 = any of CPS1 A438P, CPS1 T471N, CPS1 T544M, CPS1 Q678P, CPS1 P774L, CPS1 R803G, CPS1 R803S
  integrating domain variants of CPS1 = any of CPS1 T871P, CPS1 G911E, CPS1 G911V, CPS1 D914G, CPS1 D914H, CPS1 S918P, CPS1 L958P, CPS1 V959C, CPS1 L843S, CPS1 R850C, CPS1 R850H, CPS1 S913L, CPS1 R932T, CPS1 I937N, CPS1 A949T, CPS1 Y962C, CPS1 G964D
  carbamate phosphorylation domain variants of CPS1 = any of CPS1 I1054R, CPS1 R1089L, CPS1 S1203P, CPS1 H1195P, CPS1 D1205N
  NAG-binding domain variants of CPS1 = any of CPS1 A1378T, CPS1 L1381S, CPS1 T1433A, CPS1 R1453Q, CPS1 R1453W, CPS1 P1411L, CPS1 Y1491H
References, PMID: 20800523, 20578160, 26440671, 21120950, 23649895, 11388595, 17310273, 9711878, 24813853, 33317798, 15617192, 16737834, 12655559, 36356370, 5471650, 15164414, 22173106, 11536261

Members (1): CPS1